Regulog: DctR - Bacillales
Species: Bacillales
Database: RegPrecise 3
Biological process: C4-dicarboxylate transport
Regulator family: OmpR
Regulator type: Transcription factor
Regulation mode: repressor
Genomes: Bacillus subtilis subsp. subtilis str. 168 (1 genes); Geobacillus kaustophilus HTA426 (1 genes); Bacillus pumilus SAFR-032 (1 genes); Bacillus amyloliquefaciens FZB42 (1 genes)
Most common sites: AGACCAAAAAGACCAAAATGTCCGTTATGATCATAA, AGACCAAAAAGACCAAAACGACCATTATCACCATAA, AGACCAAAAAGACCAAAATGTACGATATGTACATAA

Regulated gene orthologs, most conserved first:
- dctA (C4-dicarboxylate transporter for succinate, fumurate, malate and oxaloacetate): 4 of 4 genomes (BSU04470, GK0561, BPUM_0419, RBAM_004800)
